Organism: Escherichia coli K-12 MG1655
Location: Cell inner membrane; Multi-pass membrane protein
General function: Involved in secondary active sulfate transmembrane transporter activity
Specific function: Possible sulfate transporter

## Gene Ontology
Component: cell part; integral to membrane; intrinsic to membrane; membrane; membrane part
Function: anion transmembrane transporter activity; inorganic anion transmembrane transporter activity; ion transmembrane transporter activity; secondary active sulfate transmembrane transporter activity; substrate-specific transmembrane transporter activity; sulfate transmembrane transporter activity; transmembrane transporter activity; transporter activity
Process: anion transport; establishment of localization; inorganic anion transport; ion transport; sulfate transport; transmembrane transport; transport

## References
PMID 11258796, PMID 11206551

Protein: Putative sulfate transporter ychM (ychM, Z1977, UniProt P0AFR3)